MNXR194515: reaction in the MetaNetX namespace

Reaction: AH2 (MNXM1105763) + 17beta-hydroxyandrostan-1,3-dione (MNXM150259) = 1,17beta-dihydroxyandrostan-3-one (MNXM149893) + A (MNXM35)
Not balanced or not checked.

The same reaction in each source database:
- Rhea 65872: 1,17beta-dihydroxyandrostan-3-one + A = 17beta-hydroxyandrostan-1,3-dione + AH2
